chlorophyll(ide) b reductase
Rhea reaction RHEA:24768

Enzyme classification: EC 1.1.1.294, chlorophyll(ide) b reductase
Equation: 7(1)-hydroxychlorophyllide a + NAD(+) = chlorophyllide b + NADH + H(+)
Left side:
- 7(1)-hydroxychlorophyllide a [71-hydroxychlorophyllide a(2−)]: CHEBI:83357; formula C35H32MgN4O6, charge -2; SMILES C=Cc1c(C)c2n3c1=CC1=[N+]4C(=Cc5c(C)c6c7n5[Mg-2]34[N+]3=C(C=2)[C@@H](C)[C@H](CCC(=O)[O-])C3=C7[C-](C(=O)OC)C6=O)C(CC)=C1CO
- NAD(+) [NAD(1−)]: CHEBI:57540; formula C21H26N7O14P2, charge -1; SMILES NC(=O)c1ccc[n+]([C@@H]2O[C@H](COP(=O)([O-])OP(=O)([O-])OC[C@H]3O[C@@H](n4cnc5c(N)ncnc54)[C@H](O)[C@@H]3O)[C@@H](O)[C@H]2O)c1
Right side:
- chlorophyllide b [chlorophyllide b(2−)]: CHEBI:83356; formula C35H30MgN4O6, charge -2; SMILES C=Cc1c(C)c2n3c1=CC1=[N+]4C(=Cc5c(C)c6c7n5[Mg-2]34[N+]3=C(C=2)[C@@H](C)[C@H](CCC(=O)[O-])C3=C7[C-](C(=O)OC)C6=O)C(CC)=C1C=O
- NADH [NADH(2−)]: CHEBI:57945; formula C21H27N7O14P2, charge -2; SMILES NC(=O)C1=CN([C@@H]2O[C@H](COP(=O)([O-])OP(=O)([O-])OC[C@H]3O[C@@H](n4cnc5c(N)ncnc54)[C@H](O)[C@@H]3O)[C@@H](O)[C@H]2O)C=CC1
- H(+) [hydron]: CHEBI:15378; formula H, charge 1; SMILES [H+]
Reaction SMILES (left to right): C=CC1=C(C)/C2=C/C3=[N+]4C(=C5C6=C(C(=O)[C-]5C(=O)OC)/C(C)=C5/C=C7/C(CC)=C(CO)C8=[N+]7[Mg-2]4(N65)N2/C1=C\8)[C@@H](CCC(=O)[O-])[C@@H]3C.NC(=O)C1=CC=C[N+]([C@@H]2O[C@H](COP(=O)([O-])OP(=O)([O-])OC[C@H]3O[C@@H](N4C=NC5=C4N=CN=C5N)[C@H](O)[C@@H]3O)[C@@H](O)[C@H]2O)=C1>>C=CC1=C(C)/C2=C/C3=[N+]4C(=C5C6=C(C(=O)[C-]5C(=O)OC)/C(C)=C5/C=C7/C(CC)=C(C=O)C8=[N+]7[Mg-2]4(N65)N2/C1=C\8)[C@@H](CCC(=O)[O-])[C@@H]3C.NC(=O)C1=CN([C@@H]2O[C@H](COP(=O)([O-])OP(=O)([O-])OC[C@H]3O[C@@H](N4C=NC5=C4N=CN=C5N)[C@H](O)[C@@H]3O)[C@@H](O)[C@H]2O)C=CC1.[H+]
Status: approved, chemically balanced.
Cross-references: KEGG R08914

Enzymes curated in Swiss-Prot (4 proteins, 2 organisms):
- Oryza sativa subsp. japonica (Rice): NYC1, Probable chlorophyll(ide) b reductase NYC1, chloroplastic (Q5N800); NOL, Chlorophyll(ide) b reductase NOL, chloroplastic (Q84ST4; experimental; PMID:17416733)
- Arabidopsis thaliana (Mouse-ear cress): NOL, Chlorophyll(ide) b reductase NOL, chloroplastic (Q8LEU3); NYC1, Probable chlorophyll(ide) b reductase NYC1, chloroplastic (Q93ZA0)

Literature: PMID:8954166, PMID:9857045, PMID:8576141
